SAR1A: innate immunity interactions
Curated in InnateDB. Organism: Homo sapiens.

- PPP1CA physically associates with SAR1A (physical association). two hybrid, PMID 15231748